Candidate Homo sapiens genes, from OCR of the figure and alias matching: IL1B, CGAS, TLR9

Caption: Signals 1 and 2 for nod‐like receptor protein 3 (NLRP3) activation may be delivered by cGAS or TLR9. (a) The dsDNA sensor cGAS senses cytosolic mtDNA upon mitochondrial permeabilisation induced by apoptosis or other mitochondrial damage events. cGAS activates STING via a second messenger, cGAMP, to drive type I IFN signalling. Signalling through this cGAS/cGAMP pathway primes and activates NLRP3, functioning as both signal 1 and signal 2 for NLRP3 inflammasome signalling. (b) mtDNA is released to the extracellular environment during cell lysis. mtDNA may be recognised by TLR9, an endosome‐localised sensor for CpG‐rich unmethylated DNA. TLR9 ligation provides signal 1 for NLRP3 activity, for example by transcriptionally upregulating NF‐κB target genes in the inflammasome pathway (NLRP3, pro‐IL‐1β).
Paper: The rOX‐stars of inflammation: links between the inflammasome and mitochondrial meltdown. Caroline L Holley, et al. Clin Transl Immunology. 2020;9(2):e01109. PMC7008497, Figure 3
Pathway figure: Signals 1 and 2 for nod‐like receptor protein 3 (NLRP3) activation may be delivered by cGAS or TLR9
